A KEGG ortholog group

Pathways
* RNA polymerase (map03020)
* Nucleotide excision repair (map03420)
* Huntington disease (map05016)

Functional classification
* KEGG Orthology (KO) > Brite Hierarchies > Protein families: genetic information processing > Transcription machinery
* KEGG Orthology (KO) > Brite Hierarchies > Protein families: genetic information processing > DNA repair and recombination proteins
* Transcription machinery > Eukaryotic type > RNA polymerase II system > RNA polymerase II > Pol II specific subunits
* DNA repair and recombination proteins > Eukaryotic type > SSBR (single strand breaks repair) > NER (nucleotide excision repair) > TCR (transcription coupled repair) factors > DNA-directed RNA polymerase II complex
* RNA polymerases [br01611.html] > RNA polymerases in prokaryotes and eukaryotes

The ortholog described above: DNA-directed RNA polymerase II subunit RPB9
KEGG ortholog K03017
Symbol: RPB9, POLR2I

Genes in model organisms
* Homo sapiens (human): POLR2I
* Mus musculus (house mouse): Polr2i
* Drosophila melanogaster (fruit fly): Polr2I
* Caenorhabditis elegans (nematode): rpb-9
* Saccharomyces cerevisiae (budding yeast): RPB9
* Arabidopsis thaliana (thale cress): NRPB9A, NRPB9B
* Rattus norvegicus (rat): Polr2i
* Danio rerio (zebrafish): polr2i
* Schizosaccharomyces pombe (fission yeast): rpb9
* Oryza sativa japonica (Japanese rice): 4331295, 4343902, 4352511

Cross-references
* COG: COG1594

References
* Acker J et al. Structure of the gene encoding the 14.5 kDa subunit of human RNA polymerase II. Nucleic Acids Res 21:5345-50 (1993) PMID:8265347
* Kershnar E et al. Immunoaffinity purification and functional characterization of human transcription factor IIH and RNA polymerase II from clonal cell lines that conditionally express epitope-tagged subunits of the multiprotein complexes. J Biol Chem 273:34444-53 (1998) PMID:9852112
* Li S and Smerdon MJ. Rpb4 and Rpb9 mediate subpathways of transcription-coupled DNA repair in Saccharomyces cerevisiae. EMBO J 21:5921-9 (2002) doi:10.1093/emboj/cdf589
